Organism: Teredinibacter turnerae (strain ATCC 39867 / T7901)

Sub-pathway: pyridoxal 5'-phosphate from pyridoxamine 5'-phosphate
Step 1 of 1: Pyridoxine/pyridoxamine 5'-phosphate oxidase, gene pdxH (TERTU_2874), UniProt C5BN92, EC 1.4.3.5
  pyridoxamine 5'-phosphate + O2 + H2O = pyridoxal 5'-phosphate + H2O2 + NH4(+) [RHEA:15817]
  pyridoxine 5'-phosphate + O2 = pyridoxal 5'-phosphate + H2O2 [RHEA:15149]
  Cofactors: FMN
  Function: Catalyzes the oxidation of either pyridoxine 5'-phosphate (PNP) or pyridoxamine 5'-phosphate (PMP) into pyridoxal 5'-phosphate (PLP).
  Evidence for the pathway: by sequence model

Sub-pathway: pyridoxal 5'-phosphate from pyridoxine 5'-phosphate
Step 1 of 1: Pyridoxine/pyridoxamine 5'-phosphate oxidase, gene pdxH (TERTU_2874), UniProt C5BN92, EC 1.4.3.5
  pyridoxamine 5'-phosphate + O2 + H2O = pyridoxal 5'-phosphate + H2O2 + NH4(+) [RHEA:15817]
  pyridoxine 5'-phosphate + O2 = pyridoxal 5'-phosphate + H2O2 [RHEA:15149]
  Cofactors: FMN
  Function: Catalyzes the oxidation of either pyridoxine 5'-phosphate (PNP) or pyridoxamine 5'-phosphate (PMP) into pyridoxal 5'-phosphate (PLP).
  Evidence for the pathway: by sequence model

Pathway: pyridoxal 5'-phosphate salvage (cofactor metabolism) in Teredinibacter turnerae (strain ATCC 39867 / T7901).
